C1y-C8x:O1a-*:C1z+C2x-C8y+C8x; C1z-C8y:O1a-*:C1y+C2y+C5x-C8x+C8y+C5x
KEGG reaction class RC02009 (atom-type changes at the reaction centre, the different atoms and the matched atoms)

Substrate-product pairs
Fluoren-9-one / 1-Hydro-1,1a-dihydroxy-9-fluorenone

Reactions
Fluoren-9-one + Oxygen + H+ + NADH <=> 1-Hydro-1,1a-dihydroxy-9-fluorenone + NAD+ (R07799)
